RHEA:39611: 3-oxo-(14Z,17Z,20Z,23Z,26Z,29Z)-dotriacontahexaenoyl-CoA + NADPH + H(+) = (3R)-hydroxy-(14Z,17Z,20Z,23Z,26Z,29Z)-dotriacontahexaenoyl-CoA + NADP(+)

Left side:
- 3-oxo-(14Z,17Z,20Z,23Z,26Z,29Z)-dotriacontahexaenoyl-CoA [(14Z,17Z,20Z,23Z,26Z,29Z)-3-oxodotriacontahexaenoyl-CoA(4−)]: CHEBI:74316; formula C53H80N7O18P3S, charge -4; SMILES CC/C=C\C/C=C\C/C=C\C/C=C\C/C=C\C/C=C\CCCCCCCCCCC(=O)CC(=O)SCCNC(=O)CCNC(=O)[C@H](O)C(C)(C)COP(=O)([O-])OP(=O)([O-])OC[C@H]1O[C@@H](n2cnc3c(N)ncnc32)[C@H](O)[C@@H]1OP(=O)([O-])[O-]
- NADPH [NADPH(4−)]: CHEBI:57783; formula C21H26N7O17P3, charge -4; SMILES NC(=O)C1=CN([C@@H]2O[C@H](COP(=O)([O-])OP(=O)([O-])OC[C@H]3O[C@@H](n4cnc5c(N)ncnc54)[C@H](OP(=O)([O-])[O-])[C@@H]3O)[C@@H](O)[C@H]2O)C=CC1
- H(+) [hydron]: CHEBI:15378; formula H, charge 1; SMILES [H+]
Right side:
- (3R)-hydroxy-(14Z,17Z,20Z,23Z,26Z,29Z)-dotriacontahexaenoyl-CoA [(3R,14Z,17Z,20Z,23Z,26Z,29Z)-3-hydroxydotriacontahexaenoyl-CoA(4−)]: CHEBI:76502; formula C53H82N7O18P3S, charge -4; SMILES CC/C=C\C/C=C\C/C=C\C/C=C\C/C=C\C/C=C\CCCCCCCCCC[C@@H](O)CC(=O)SCCNC(=O)CCNC(=O)[C@H](O)C(C)(C)COP(=O)([O-])OP(=O)([O-])OC[C@H]1O[C@@H](n2cnc3c(N)ncnc32)[C@H](O)[C@@H]1OP(=O)([O-])[O-]
- NADP(+) [NADP(3−)]: CHEBI:58349; formula C21H25N7O17P3, charge -3; SMILES NC(=O)c1ccc[n+]([C@@H]2O[C@H](COP(=O)([O-])OP(=O)([O-])OC[C@H]3O[C@@H](n4cnc5c(N)ncnc54)[C@H](OP(=O)([O-])[O-])[C@@H]3O)[C@@H](O)[C@H]2O)c1
Reaction SMILES (left to right): CC/C=C\C/C=C\C/C=C\C/C=C\C/C=C\C/C=C\CCCCCCCCCCC(=O)CC(=O)SCCNC(=O)CCNC(=O)[C@H](O)C(C)(C)COP(=O)([O-])OP(=O)([O-])OC[C@H]1O[C@@H](N2C=NC3=C2N=CN=C3N)[C@H](O)[C@@H]1OP(=O)([O-])[O-].NC(=O)C1=CN([C@@H]2O[C@H](COP(=O)([O-])OP(=O)([O-])OC[C@H]3O[C@@H](N4C=NC5=C4N=CN=C5N)[C@H](OP(=O)([O-])[O-])[C@@H]3O)[C@@H](O)[C@H]2O)C=CC1.[H+]>>CC/C=C\C/C=C\C/C=C\C/C=C\C/C=C\C/C=C\CCCCCCCCCC[C@@H](O)CC(=O)SCCNC(=O)CCNC(=O)[C@H](O)C(C)(C)COP(=O)([O-])OP(=O)([O-])OC[C@H]1O[C@@H](N2C=NC3=C2N=CN=C3N)[C@H](O)[C@@H]1OP(=O)([O-])[O-].NC(=O)C1=CC=C[N+]([C@@H]2O[C@H](COP(=O)([O-])OP(=O)([O-])OC[C@H]3O[C@@H](N4C=NC5=C4N=CN=C5N)[C@H](OP(=O)([O-])[O-])[C@@H]3O)[C@@H](O)[C@H]2O)=C1
Status: approved, chemically balanced.
Gene Ontology function: GO:0018454 acetoacetyl-CoA reductase activity
Specific form of: a very-long-chain (3R)-3-hydroxyacyl-CoA + NADP(+) = a very-long-chain 3-oxoacyl-CoA + NADPH + H(+) (RHEA:48680)

Literature: PMID:12482854
